Pathway: 2-deoxy-D-ribose 1-phosphate degradation
Organism: Halobacterium salinarum (strain ATCC 29341 / DSM 671 / R1)

Class: Carbohydrate degradation

Sub-pathway: D-glyceraldehyde 3-phosphate and acetaldehyde from 2-deoxy-alpha-D-ribose 1-phosphate
Step 2 of 2: Deoxyribose-phosphate aldolase, gene deoC (OE_3616F), UniProt B0R6I6, EC 4.1.2.4
  2-deoxy-D-ribose 5-phosphate = D-glyceraldehyde 3-phosphate + acetaldehyde [RHEA:12821]
  Location: Cytoplasm
  Evidence for the pathway: by sequence model
